# angiopoietin-2

Ligands:
Approved drug: faricimab (antibody, binding, selective; pKd 7.7; human; PMID 27742718)
nesvacumab (antibody, binding, selective; pKd 10.7; human; PMID 23149917)
trebananib (antibody, binding, selective; pKd 9.2; human)
vanucizumab (antibody, binding, selective; pKd 9.6; human)
zansecimab (antibody, binding, selective; pKd 11.0; human)